UQCR11 (Homo sapiens): relations recorded in Comparative Toxicogenomics Database
Gene-to-gene relations here were derived automatically, often by joining two papers through a shared chemical. They need not mean that one gene acts on the other.

UQCR11 is affected by 3-chloropropane-1,2-diol [PMID 27732882]; 5-fluorouracil [PMID 34151400]; CGP 52608 [PMID 28238834]; Lactic Acid [PMID 30851411]; all-trans-retinoic acid [PMID 33167477]; atrazine [PMID 22378314]; bilirubin IXalpha [PMID 20196124]; cadmium atom [PMID 35301059]; cobalt dichloride [PMID 19376846]; copper(II) sulfate [PMID 19549813]; cyclosporin A [PMID 25562108]; disodium selenite [PMID 18175754]; doxorubicin [PMID 29803840]; lipopolysaccharide [PMID 31059760]; ochratoxin A [PMID 17316727]; paracetamol [PMID 26690555, 31059760]; perfluorononanoic acid [PMID 25812627]; perfluorooctane-1-sulfonic acid [PMID 25812627]; thapsigargin [PMID 22378314]; tris(2-butoxyethyl) phosphate [PMID 29024780]; tunicamycin [PMID 22378314]; valproic acid [PMID 23179753, 25979313, 27188386, 29154799].
UQCR11 is in a complex with RORA.